Left side:
- n x malonyl-CoA [malonyl-CoA(5−)]: CHEBI:57384; formula C24H33N7O19P3S, charge -5; SMILES CC(C)(COP(=O)([O-])OP(=O)([O-])OC[C@H]1O[C@@H](n2cnc3c(N)ncnc32)[C@H](O)[C@@H]1OP(=O)([O-])[O-])[C@@H](O)C(=O)NCCC(=O)NCCSC(=O)CC(=O)[O-]
- acetyl-CoA [acetyl-CoA(4−)]: CHEBI:57288; formula C23H34N7O17P3S, charge -4; SMILES CC(=O)SCCNC(=O)CCNC(=O)[C@H](O)C(C)(C)COP(=O)([O-])OP(=O)([O-])OC[C@H]1O[C@@H](n2cnc3c(N)ncnc32)[C@H](O)[C@@H]1OP(=O)([O-])[O-]
- 2n x NADPH [NADPH(4−)]: CHEBI:57783; formula C21H26N7O17P3, charge -4; SMILES NC(=O)C1=CN([C@@H]2O[C@H](COP(=O)([O-])OP(=O)([O-])OC[C@H]3O[C@@H](n4cnc5c(N)ncnc54)[C@H](OP(=O)([O-])[O-])[C@@H]3O)[C@@H](O)[C@H]2O)C=CC1
- 2n x H(+) [hydron]: CHEBI:15378; formula H, charge 1; SMILES [H+]
Right side:
- a long-chain fatty acid [long-chain fatty acid anion]: CHEBI:57560; formula CO2R, charge -1; SMILES *C(=O)[O-]
- n x CO2 [carbon dioxide]: CHEBI:16526; formula CO2, charge 0; SMILES O=C=O
- 2n x NADP(+) [NADP(3−)]: CHEBI:58349; formula C21H25N7O17P3, charge -3; SMILES NC(=O)c1ccc[n+]([C@@H]2O[C@H](COP(=O)([O-])OP(=O)([O-])OC[C@H]3O[C@@H](n4cnc5c(N)ncnc54)[C@H](OP(=O)([O-])[O-])[C@@H]3O)[C@@H](O)[C@H]2O)c1
- n+1 x CoA [coenzyme A(4−)]: CHEBI:57287; formula C21H32N7O16P3S, charge -4; SMILES CC(C)(COP(=O)([O-])OP(=O)([O-])OC[C@H]1O[C@@H](n2cnc3c(N)ncnc32)[C@H](O)[C@@H]1OP(=O)([O-])[O-])[C@@H](O)C(=O)NCCC(=O)NCCS
Reaction SMILES (left to right): CC(C)(COP(=O)([O-])OP(=O)([O-])OC[C@H]1O[C@@H](N2C=NC3=C2N=CN=C3N)[C@H](O)[C@@H]1OP(=O)([O-])[O-])[C@@H](O)C(=O)NCCC(=O)NCCSC(=O)CC(=O)[O-].CC(=O)SCCNC(=O)CCNC(=O)[C@H](O)C(C)(C)COP(=O)([O-])OP(=O)([O-])OC[C@H]1O[C@@H](N2C=NC3=C2N=CN=C3N)[C@H](O)[C@@H]1OP(=O)([O-])[O-].NC(=O)C1=CN([C@@H]2O[C@H](COP(=O)([O-])OP(=O)([O-])OC[C@H]3O[C@@H](N4C=NC5=C4N=CN=C5N)[C@H](OP(=O)([O-])[O-])[C@@H]3O)[C@@H](O)[C@H]2O)C=CC1.NC(=O)C1=CN([C@@H]2O[C@H](COP(=O)([O-])OP(=O)([O-])OC[C@H]3O[C@@H](N4C=NC5=C4N=CN=C5N)[C@H](OP(=O)([O-])[O-])[C@@H]3O)[C@@H](O)[C@H]2O)C=CC1.[H+].[H+]>>*C(=O)[O-].O=C=O.NC(=O)C1=CC=C[N+]([C@@H]2O[C@H](COP(=O)([O-])OP(=O)([O-])OC[C@H]3O[C@@H](N4C=NC5=C4N=CN=C5N)[C@H](OP(=O)([O-])[O-])[C@@H]3O)[C@@H](O)[C@H]2O)=C1.NC(=O)C1=CC=C[N+]([C@@H]2O[C@H](COP(=O)([O-])OP(=O)([O-])OC[C@H]3O[C@@H](N4C=NC5=C4N=CN=C5N)[C@H](OP(=O)([O-])[O-])[C@@H]3O)[C@@H](O)[C@H]2O)=C1.CC(C)(COP(=O)([O-])OP(=O)([O-])OC[C@H]1O[C@@H](N2C=NC3=C2N=CN=C3N)[C@H](O)[C@@H]1OP(=O)([O-])[O-])[C@@H](O)C(=O)NCCC(=O)NCCS.CC(C)(COP(=O)([O-])OP(=O)([O-])OC[C@H]1O[C@@H](N2C=NC3=C2N=CN=C3N)[C@H](O)[C@@H]1OP(=O)([O-])[O-])[C@@H](O)C(=O)NCCC(=O)NCCS.CC(C)(COP(=O)([O-])OP(=O)([O-])OC[C@H]1O[C@@H](N2C=NC3=C2N=CN=C3N)[C@H](O)[C@@H]1OP(=O)([O-])[O-])[C@@H](O)C(=O)NCCC(=O)NCCS.CC(C)(COP(=O)([O-])OP(=O)([O-])OC[C@H]1O[C@@H](N2C=NC3=C2N=CN=C3N)[C@H](O)[C@@H]1OP(=O)([O-])[O-])[C@@H](O)C(=O)NCCC(=O)NCCS.CC(C)(COP(=O)([O-])OP(=O)([O-])OC[C@H]1O[C@@H](N2C=NC3=C2N=CN=C3N)[C@H](O)[C@@H]1OP(=O)([O-])[O-])[C@@H](O)C(=O)NCCC(=O)NCCS.CC(C)(COP(=O)([O-])OP(=O)([O-])OC[C@H]1O[C@@H](N2C=NC3=C2N=CN=C3N)[C@H](O)[C@@H]1OP(=O)([O-])[O-])[C@@H](O)C(=O)NCCC(=O)NCCS
Status: preliminary, not balanced.

Literature: PMID:7567999, PMID:457689, PMID:6137188

These participants make up RHEA:14993: n malonyl-CoA + acetyl-CoA + 2n NADPH + 2n H(+) = a long-chain fatty acid + n CO2 + 2n NADP(+) + (n+1) CoA
Gene Ontology function: GO:0004312 fatty acid synthase activity
Cross-references: MetaCyc FATTY-ACID-SYNTHASE-RXN; KEGG R05188
